bromocyclen
Homo sapiens, Comparative Toxicogenomics Database, MeSH C066635

Bromocyclen results in decreased activity of protein:
- KCNH2 (PMID 28551711)
